A biosynthetic gene cluster
Organism: Chondromyces crocatus (NCBI taxon 52)
Biosynthetic class: NRPS, Type I; PKS, Type I
Locus: AM946600.1. Evidence linking the locus to the compound: Knock-out studies
Annotation: completeness complete, quality questionable.

Genes, in cluster order
CAQ18827.1 (1558 aa, + strand): putative Trp
ajuA (CAQ18828.1; 2172 aa, + strand): polyketide synthase. role: scaffold biosynthesis; domain order PKS_KS(Hybrid-KS) - PKS_AT - PKS_DH - PKS_ER - PKS_KR - PKS_PP
ajuB (CAQ18829.1; 3403 aa, + strand): polyketide synthase. role: scaffold biosynthesis; domain order PKS_KS(Hybrid-KS) - PKS_AT - PKS_KR - PKS_PP - PKS_KS(Hybrid-KS) - PKS_AT - PKS_DH - PKS_KR - PKS_PP
ajuC (CAQ18830.1; 2222 aa, + strand): polyketide synthase. role: scaffold biosynthesis; domain order PKS_KS(Hybrid-KS) - PKS_AT - PKS_DH - PKS_ER - PKS_KR - PKS_PP
ajuD (CAQ18831.1; 1408 aa, + strand): nonribosomal polypetide synthetase. role: scaffold biosynthesis; domain order Heterocyclization - AMP-binding - PP-binding
ajuE (CAQ18832.1; 2178 aa, + strand): polyketide synthase. role: scaffold biosynthesis; domain order PKS_KS(Hybrid-KS) - PKS_AT - PKS_DH2 - PKS_ER - PKS_KR - ACP
ajuF (CAQ18833.1; 1580 aa, + strand): polyketide synthase. role: scaffold biosynthesis; domain order PKS_KS(Hybrid-KS) - PKS_AT - PKS_KR - PKS_PP
ajuG (CAQ18834.1; 2946 aa, + strand): polyketide synthase. role: scaffold biosynthesis; domain order PKS_KS(Hybrid-KS) - PKS_AT - PKS_PP - PKS_KS(Hybrid-KS) - PKS_AT - PKS_DH2 - PKS_KR - PKS_PP
ajuH (CAQ18835.1; 1620 aa, + strand): polyketide synthase. role: scaffold biosynthesis; domain order PKS_KS(Hybrid-KS) - PKS_AT - PKS_DH - PKS_PP - Thioesterase
ajuI (CAQ18836.1; 458 aa, + strand): putative cytochrome P450. role: tailoring (shown by knock-out); domains p450
ajuJ (CAQ18837.1; 489 aa, - strand): putative cytochrome P450. role: tailoring (shown by knock-out); domains p450
ajuK (CAQ18838.1; 1885 aa, + strand): polyketide synthase. role: scaffold biosynthesis; domain order ACP - PKS_KS(Modular-KS) - PKS_AT - PKS_AT - oMT - PKS_PP
ajuL (CAQ18839.1; 3127 aa, + strand): hybrid polyketide synthase/nonribosomal polypetide synthetase. role: scaffold biosynthesis; domain order Condensation_LCL - AMP-binding - nMT - PCP - PKS_KS(Hybrid-KS) - PKS_AT - PKS_KR - PKS_PP

Assembly line
Module 1 on ajuK (PKS modular): ketosynthase - acyltransferase - methyltransferase - ACP
Module 2 on ajuL (NRPS type1): condensation (DCL) - adenylation selecting glycine [Structure-based inference] - methyltransferase
Module 3 on ajuL (PKS modular): ketosynthase - acyltransferase - ketoreductase (stereochemistry A) - ACP
Module 4 on ajuA (PKS modular): ketosynthase - acyltransferase - ketoreductase (stereochemistry A) - dehydratase - enoylreductase - ACP
Module 5 on ajuB (PKS modular): ketosynthase - acyltransferase - ketoreductase (stereochemistry B) - ACP
Module 6 on ajuB (PKS modular): ketosynthase - acyltransferase - ketoreductase (stereochemistry B) - dehydratase - ACP
Module 7 on ajuC (PKS modular): ketosynthase - acyltransferase - ketoreductase (stereochemistry A) - dehydratase - enoylreductase - ACP
Module 8 on ajuD (NRPS type1): condensation (LCL) - adenylation selecting serine [Structure-based inference]
Module 9 on ajuE (PKS modular): ketosynthase - acyltransferase - ketoreductase (stereochemistry A) - dehydratase - enoylreductase - ACP
Module 10 on ajuF (PKS modular): ketosynthase - acyltransferase - ketoreductase (stereochemistry A) - ACP
Module 11 on ajuG (PKS modular): ketosynthase - acyltransferase - ACP
Module 12 on ajuG (PKS modular): ketosynthase - acyltransferase - ketoreductase (stereochemistry B) - dehydratase - ACP
Module 13 on ajuH (PKS modular): ketosynthase - acyltransferase - dehydratase - ACP

References: PMID 20432424

This cluster makes ajudazol A (MIBiG BGC0000954).

Compounds
ajudazol A: C34H42N2O7, 590.2992 Da; SMILES CO\C(C)=C\C(=O)N(C)C\C=C\CC\C=C/C=C\CC(=C)C1=NC(C[C@H](C)[C@@H]2OC(=O)C3=C(O)C(C)=CC=C3[C@H]2O)=CO1; bioactivity: antifungal; database ids npatlas:NPA08161